Glycolysis in Deinococcus radiodurans (strain ATCC 13939 / DSM 20539 / JCM 16871 / CCUG 27074 / LMG 4051 / NBRC 15346 / NCIMB 9279 / VKM B-1422 / R1)

Class: Carbohydrate degradation

Sub-pathway: D-glyceraldehyde 3-phosphate and glycerone phosphate from D-glucose
Step 2 of 4: Glucose-6-phosphate isomerase, gene pgi (DR_1742), UniProt Q9RTL8, EC 5.3.1.9
  alpha-D-glucose 6-phosphate = beta-D-fructose 6-phosphate [RHEA:11816]
  Location: Cytoplasm
  Function: Catalyzes the reversible isomerization of glucose-6-phosphate to fructose-6-phosphate.
  Evidence for the pathway: by sequence model
Step 3 of 4: ATP-dependent 6-phosphofructokinase, gene pfkA (DR_0635), UniProt Q9RWN1, EC 2.7.1.11
  beta-D-fructose 6-phosphate + ATP = beta-D-fructose 1,6-bisphosphate + ADP + H(+) [RHEA:16109]
  Cofactors: Mg(2+)
  Regulation: Allosterically activated by ADP and other diphosphonucleosides, and allosterically inhibited by phosphoenolpyruvate.
  Location: Cytoplasm
  Function: Catalyzes the phosphorylation of D-fructose 6-phosphate to fructose 1,6-bisphosphate by ATP, the first committing step of glycolysis.
  Evidence for the pathway: by sequence model

Sub-pathway: D-glyceraldehyde 3-phosphate from glycerone phosphate
Step 1 of 1: Triosephosphate isomerase, gene tpiA (DR_1339), UniProt Q9RUP5, EC 5.3.1.1
  D-glyceraldehyde 3-phosphate = dihydroxyacetone phosphate [RHEA:18585] PMID:26206330
  Location: Cytoplasm
  Function: Involved in the gluconeogenesis. Catalyzes stereospecifically the conversion of dihydroxyacetone phosphate (DHAP) to D-glyceraldehyde-3-phosphate (G3P).
  Evidence for the pathway: by sequence model

Sub-pathway: pyruvate from D-glyceraldehyde 3-phosphate
Step 2 of 5: Phosphoglycerate kinase, gene pgk (DR_1342), UniProt Q9RUP2, EC 2.7.2.3
  (2R)-3-phosphoglycerate + ATP = (2R)-3-phospho-glyceroyl phosphate + ADP [RHEA:14801]
  Location: Cytoplasm
  Evidence for the pathway: by sequence model
Step 3 of 5: Probable 2,3-bisphosphoglycerate-independent phosphoglycerate mutase, gene apgM (DR_2227), UniProt Q9RSA0, EC 5.4.2.12
  (2R)-2-phosphoglycerate = (2R)-3-phosphoglycerate [RHEA:15901]
  Function: Catalyzes the interconversion of 2-phosphoglycerate and 3-phosphoglycerate.
  Evidence for the pathway: by sequence model
Step 4 of 5: Enolase, gene eno (DR_2637), UniProt Q9RR60, EC 4.2.1.11
  (2R)-2-phosphoglycerate = phosphoenolpyruvate + H2O [RHEA:10164]
  Cofactors: Mg(2+)
  Location: Cytoplasm. Secreted. Cell surface
  Function: Catalyzes the reversible conversion of 2-phosphoglycerate (2-PG) into phosphoenolpyruvate (PEP). It is essential for the degradation of carbohydrates via glycolysis.
  Evidence for the pathway: by sequence model
